Class: catalytic receptor

Members:
Interleukin-2 receptor, subunit Interleukin-2 receptor subunit α|Interleukin-2 receptor subunit β|Interleukin-2 receptor subunit γ
Interleukin-4 receptor type I, subunit Interleukin-4 receptor subunit α|Interleukin-2 receptor subunit γ
Interleukin-4 receptor type II, subunit Interleukin-4 receptor subunit α|Interleukin-13 receptor subunit α1
Interleukin-7 receptor, subunit Interleukin-7 receptor subunit α|Interleukin-2 receptor subunit γ
Interleukin-9 receptor, subunit Interleukin 9 receptor|Interleukin-2 receptor subunit γ
Interleukin 13 receptor, α2: IL13RA2 (interleukin 13 receptor subunit alpha 2)
Interleukin-15 receptor, subunit Interleukin-2 receptor subunit β|Interleukin-15 receptor subunit α|Interleukin-2 receptor subunit γ
Interleukin-21 receptor, subunit Interleukin 21 receptor|Interleukin-2 receptor subunit γ
Thymic stromal lymphopoietin receptor, subunit Interleukin-7 receptor subunit α|Cytokine receptor-like factor 2
Interleukin-2 receptor subunit α: IL2RA (interleukin 2 receptor subunit alpha)
Interleukin-2 receptor subunit β: IL2RB (interleukin 2 receptor subunit beta)
Interleukin-2 receptor subunit γ: IL2RG (interleukin 2 receptor subunit gamma)
Interleukin-4 receptor subunit α: IL4R (interleukin 4 receptor)
Interleukin-7 receptor subunit α: IL7R (interleukin 7 receptor)
Interleukin 9 receptor: IL9R (interleukin 9 receptor)
Interleukin-13 receptor subunit α1: IL13RA1 (interleukin 13 receptor subunit alpha 1)
Interleukin-15 receptor subunit α: IL15RA (interleukin 15 receptor subunit alpha)
Interleukin 21 receptor: IL21R (interleukin 21 receptor)
Cytokine receptor-like factor 2: CRLF2 (cytokine receptor like factor 2)

Target family: IL-2 receptor family